L-isoleucine:tRNA(Ile) ligase (AMP-forming)
KEGG reaction R03656

## Equation
ATP + L-Isoleucine + tRNA(Ile) <=> AMP + Diphosphate + L-Isoleucyl-tRNA(Ile)

## Compounds
ATP (C00002, C10H16N5O13P3)
Diphosphate (C00013, H4P2O7)
AMP (C00020, C10H14N5O7P)
L-Isoleucine (C00407, C6H13NO2)
tRNA(Ile) (C01644)
L-Isoleucyl-tRNA(Ile) (C03127, C21H32N6O11PR(C5H8O6PR)n)

## Substrate-product pairs
tRNA(Ile) / L-Isoleucyl-tRNA(Ile) (RC00055)
L-Isoleucine / L-Isoleucyl-tRNA(Ile) (RC00523)

## Pathways
Aminoacyl-tRNA biosynthesis (map00970)

## Enzymes
isoleucine---tRNA ligase (EC 6.1.1.5)

## Orthologs
isoleucyl-tRNA synthetase (IARS, ileS, K01870): human IARS1, IARS2; budding yeast ILS1, ISM1; Arabidopsis AT4G10320, OVA2; E. coli ileS

## Cross-references
RHEA: 11063
